Organism: Mus musculus
Assembly: Heterodimer

Components:
1. Ctnnb1 (Catenin beta-1, UniProt Q02248), 1 copy
2. Ctnnbip1 (Beta-catenin-interacting protein 1, UniProt Q9JJN6), 1 copy

Evidence: physical interaction evidence used in manual assertion (ECO:0000353); intact:EBI-7339123

Complex: Beta-catenin-ICAT complex
Complex Portal accession: CPX-86

Transcription factor complex that inhibits binding of Tcf to beta-catenin while preserving interaction of catenin with cadherin thus inhibiting transcription mediated by beta-catenin-Tcf complex.

Properties: Beta-catenin molecule contains 12 armadillo repeats. Repeats 10-12 interact with helices H1 (residues 11-28), H2 (36-42) and H3 (46-55) of ICAT. Second domain of ICAT (residues 59-75) binds to beta-catenin armadillo repeats 5-9.

Gene Ontology: negative regulation of canonical Wnt signaling pathway (GO:0090090); Beta-catenin-ICAT complex (GO:1990711); negative regulation of transcription from RNA polymerase II promoter (GO:0000122)